Target: CGNL1
Organism: Homo sapiens
Identifier: Q0VF96
Protein name: Cingulin-like protein 1

Regulation collected from pathway and interaction resources:
- AR (Androgen receptor) regulates transcription of CGNL1 [HTRIdb; PMID 20610535]
- hsa-miR-31* targets the mRNA of CGNL1 [miRTarBase; PMID 34201353]
- Binding partners, no direction known: APC [SPIKE; PMID 20936779]; YWHAE [SPIKE; PMID 20936779]; YWHAG [HINT, IntAct, SPIKE; PMID 33961781, 20936779]; YWHAZ [SPIKE; PMID 20936779]

Intercellular roles and location: intracellular, tight junction